THAP domain-containing protein 1/3
KEGG ortholog K23203
Symbol: THAP1_3

Diseases
  Primary dystonia (H00831)

Functional classification
  KEGG Orthology (KO) > Brite Hierarchies > Protein families: genetic information processing > Transcription factors
  KEGG Orthology (KO) > Brite Hierarchies > Protein families: genetic information processing > Chromosome and associated proteins
  Transcription factors > Eukaryotic type > Zinc finger > Cys2CysHis zinc factors
  Chromosome and associated proteins > Eukaryotic type > Gene silencing > Transposable elements

Genes in model organisms
  Homo sapiens (human): THAP1, THAP3
  Mus musculus (house mouse): Thap3, Thap1
  Rattus norvegicus (rat): Thap1, Thap3
  Danio rerio (zebrafish): thap3, thap1

References
  Mazars R et al. The THAP-zinc finger protein THAP1 associates with coactivator HCF-1 and O-GlcNAc transferase: a link between DYT6 and DYT3 dystonias. J Biol Chem 285:13364-71 (2010) PMID:20200153
